MNXR206145: reaction in the MetaNetX namespace

Reaction: 2 nitric oxide (MNXM1107902) [side 1] + menaquinol-8 (MNXM1368770) [side 2] = menaquinone-8 (MNXM1370054) [side 2] + Nitrous oxide (MNXM1372800) [side 1] + H2O (WATER) [side 1]
Not balanced or not checked. Transport between compartments.
Compounds:
- nitric oxide (MNXM1107902; chebi:16480), NO, charge 0, SMILES [N]=O
- menaquinol-8 (MNXM1368770; chebi:61684), C51H74O2, charge 0, SMILES CC(C)=CCC/C(C)=C/CC/C(C)=C/CC/C(C)=C/CC/C(C)=C/CC/C(C)=C/CC/C(C)=C/CC/C(C)=C/CC1=C(C)C(O)=C2C=CC=CC2=C1O
- menaquinone-8 (MNXM1370054; chebi:44027), C51H72O2, charge 0, SMILES CC(C)=CCC/C(C)=C/CC/C(C)=C/CC/C(C)=C/CC/C(C)=C/CC/C(C)=C/CC/C(C)=C/CC/C(C)=C/CC1=C(C)C(=O)C2=C(C=CC=C2)C1=O
- Nitrous oxide (MNXM1372800; vmhM:n2o), H2N2O, charge 0, SMILES [H][N]N([H])[O]
- H2O (WATER; mnx:WATER), H2O, charge 0, SMILES [H]O[H]

The same reaction in each source database:
- VMH N2OO: Menaquinol 8 [cytosol] + 2 Nitric oxide [extracellular] => Water [extracellular] + Menaquinone 8 [cytosol] + Nitrous oxide [extracellular]
- VMH N2OOpp: Menaquinol 8 [cytosol] + 2 Nitric oxide [periplasm] => Water [periplasm] + Menaquinone 8 [cytosol] + Nitrous oxide [periplasm]
- VMH NOr1mq: Menaquinol 8 [cytosol] + 2 Nitric oxide [extracellular] => Water [extracellular] + Menaquinone 8 [cytosol] + Nitrous oxide [extracellular]
- VMH NOr1mqpp: Menaquinol 8 [cytosol] + 2 Nitric oxide [periplasm] => Water [periplasm] + Menaquinone 8 [cytosol] + Nitrous oxide [periplasm]
